LRRC74A (Homo sapiens): relations recorded in Comparative Toxicogenomics Database
This database curates links between chemicals and genes. Its gene-to-gene pairs are inferred by rule, often only because both genes are linked to the same chemical, so the cited papers may not show a direct effect.

LRRC74A has its expression controlled by ESR2 [PMID 20404318].
LRRC74A is affected by 17beta-estradiol [PMID 20404318]; aflatoxin B1 [PMID 30157460]; benzo[a]pyrene [PMID 27901495]; butanal [PMID 30002397]; cadmium atom [PMID 35301059]; heptanal [PMID 30002397]; hexanal [PMID 30002397]; nonanal [PMID 30002397]; octanal [PMID 30002397]; pentanal [PMID 30002397]; propanal [PMID 30002397].